solute carrier family 25 (mitochondrial nicotinamide adenine dinucleotide transporter), member 51/52
KEGG ortholog K26152
Symbol: SLC25A51_52

## Functional classification
KEGG Orthology (KO) > Brite Hierarchies > Protein families: signaling and cellular processes > Transporters
Transporters > Solute carrier family (SLC) > SLC25: Mitochondrial carrier

## Genes in model organisms
Homo sapiens (human): SLC25A52, SLC25A51
Mus musculus (house mouse): Slc25a51
Drosophila melanogaster (fruit fly): CG7943
Caenorhabditis elegans (nematode): T20D3.5
Rattus norvegicus (rat): Slc25a51l1, Slc25a52, Slc25a51
Danio rerio (zebrafish): slc25a51a, slc25a51b

## Cross-references
TC: 2.A.29.2.12 2.A.29.2.14

## References
Luongo TS et al. SLC25A51 is a mammalian mitochondrial NAD(+) transporter. Nature 588:174-179 (2020) doi:10.1038/s41586-020-2741-7
